Reaction: Peptides (MNXM588971) + L-arginine (MNXM739527) = General-Protein-Substrates (MNXM733325)
Not balanced or not checked.

The same reaction in each source database:
- ModelSEED: General-Protein-Substrates = L-Arginine + Peptides

Names: RXN0-3261.c; RXN0-3261.p
EC numbers: 3.4.11.-
Source identifiers: ModelSEED rxn26044, ModelSEED rxn26045
MetaNetX MNXR177651
